MNXR136326: isotetradecanoyl-lysylphosphatidylglycerol synthesis

Reaction: diphosphate + AMP + Isotetradecanoyllysylphophatidylglycerol = L-lysine + ATP + Diisotetradecanoylphosphatidylglycerol
Not balanced or not checked.
Compounds:
- diphosphate (MNXM11; chebi:33019), HO7P2, charge -3, SMILES [H]OP(=O)([O-])OP(=O)([O-])[O-]
- AMP (MNXM728294; chebi:456215), C10H12N5O7P, charge -2, SMILES NC1=NC=NC2=C1N=CN2[C@@H]1O[C@H](COP(=O)([O-])[O-])[C@@H](O)[C@H]1O
- Isotetradecanoyllysylphophatidylglycerol (MNXM8778; seedM:cpd15787)
- L-lysine (MNXM1364268; chebi:32551), C6H15N2O2, charge 1, SMILES [NH3+]CCCC[C@H]([NH3+])C(=O)[O-]
- ATP (MNXM3; chebi:30616), C10H12N5O13P3, charge -4, SMILES NC1=NC=NC2=C1N=CN2[C@@H]1O[C@H](COP(=O)([O-])OP(=O)([O-])OP(=O)([O-])[O-])[C@@H](O)[C@H]1O
- Diisotetradecanoylphosphatidylglycerol (MNXM5132; seedM:cpd15724)

The same reaction in each source database:
- ModelSEED rxn10330 (isotetradecanoyl-lysylphosphatidylglycerol synthesis): ATP + L-Lysine + Diisotetradecanoylphosphatidylglycerol = PPi + AMP + H+ + Isotetradecanoyllysylphophatidylglycerol
